Organism: Magnetospirillum molischianum (Rhodospirillum molischianum)

Sub-pathway: L-valine from pyruvate
Step 2 of 4: Ketol-acid reductoisomerase (NADP(+)), gene ilvC, UniProt O32414, EC 1.1.1.86
  (2R)-2,3-dihydroxy-3-methylbutanoate + NADP(+) = (2S)-2-acetolactate + NADPH + H(+) [RHEA:22068]
  (2R,3R)-2,3-dihydroxy-3-methylpentanoate + NADP(+) = (S)-2-ethyl-2-hydroxy-3-oxobutanoate + NADPH + H(+) [RHEA:13493]
  Cofactors: Mg(2+)
  Evidence for the pathway: by sequence model

Pathway: L-valine biosynthesis (amino-acid biosynthesis) in Magnetospirillum molischianum (Rhodospirillum molischianum).
